N/A, Neurodegeneration leads to Decreased, Neuronal network function in adult brain
Key event relationship 647, AOP-Wiki
Upstream event: N/A, Neurodegeneration
Downstream event: Decreased, Neuronal network function in adult brain

Part of:
- Binding of agonists to ionotropic glutamate receptors in adult brain causes excitotoxicity that mediates neuronal cell death, contributing to learning and memory impairment. (AOP 48)
- Inhibition of AChE and activation of CYP2E1 leading to sensory axonal peripheral neuropathy and mortality (AOP 450)

Description:
Neurodegeneration (retraction of dendrites or axons) or neuronal cell death decreases the number of synaptic connections affecting the neuronal network function (Seeley et al., 2009). Based on neuropathology (Braak and Braak, 1991), neuroimaging (Buckner et al., 2005 and Greicius et al., 2004), and evidence from transgenic animal models (Palop et al., 2007a), it is suggested that neurodegeneration leads to neural network dysfunction (Buckner et al., 2005 and Palop et al., 2006). In human spongiform encephalopathies, which cause rapidly progressive dementia, direct evidence supports disease propagation along affected trans-synaptic connections (Scott et al., 1992). For all other neurodegenerative diseases, there are limited human experimental data supporting the “network degeneration hypothesis.”
It is demonstrated as a class-wide phenomenon, with major mechanistic significance, predicting that the spatial patterning of disease relates to some structural, metabolic, or physiological aspect of neural network biology dysfunction. Confirming the network degeneration hypothesis has clinical impact, stimulating development of new network-based diagnostic and disease-monitoring assays.

Biological plausibility:
Based on neuropathological findings and neuroimaging from patients suffering from neurodegeneration as well as from evidence derived by transgenic animal models of neurodegeneration, it has been suggested that neurodegeneration is related to neural network dysfunction (Palop et al., 2007b; Seeley et al., 2009). Neurodegeneration leads to impairment of retrograde axonal transport that prohibits the growth factor supply to long-range projection neurons, causing synapse loss, and post-synaptic dendrite retraction that leads to decreases of the neuronal network (Seeley et al., 2009).

Empirical evidence:
Include consideration of temporal concordance here
The effective concentration of DomA causing a decrease to 50% of control mean firing rate (MFR) values (EC50) in rat primary cultures (13-30 DIV) is 0.28 μM (Mack et al., 2014). Decrease of MFR has also been reported before by Hogberg et al. 2011, where mature cultures (28-35 DIV) have been exposed acutely to a wide range of concentrations of DomA. The concentration of 0.5 μM DomA significantly reduces MFR (77 %), the MBR (78 %)and the number of spikes per burst (71 %). Higher concentrations of DomA (1 and 2 μM) also significantly decrease the MFR, whereas concentrations up to 0.1 μM of DomA do not cause any effect on MFR (Hogberg et al., 2011). In primary rat cortical neurons (12-22 DIV), DomA (50 μM) has been
reported to reduce MFR by more than 90% (McConnell et al., 2012).
Ten-minute exposure of rat hippocampal CA1 region slices to 400 nM DA causes depression of fEPSP (Qiu et al., 2009). After 1 h washout, fEPSP
gradually has been gradually recovered. DomA-potentiated slices have shown also less tetanus-induced LTP compared with control slices when tested with
either original stimulus or reset stimulus (Qiu et al., 2009). In addition, prolonged application of 400 nM DA reversibly depresses CA1 fEPSP and
impairs the subsequent development of tetanus LTP (Qiu et al., 2009).
Gap of knowledge: there are no experiments to support such a KE relationship after exposure to GLF.

Uncertainties and inconsistencies:
Administration of high dose DomA (4.4 mg/kg) to adult male Sprague-Dawley rats causes elevation of electrocorticogram (ECoG) beginning 30 min post
injection, whereas at a lower dose (2.2 mg/kg) ECoG becomes elevated after 110 min (Binienda et al., 2011).

Quantitative understanding:
Is it known how much change in the first event is needed to impact the second?
Are there known modulators of the response-response relationships?
Are there models or extrapolation approaches that help describe those relationships?
Not enough information exists to understand this linkage quantitativly.

Taxonomic applicability:
It has been shown at the neuromascular junction of D. melanogaster that quisqualate-type glutamate receptors are blocked by DomA (1 mM) (Lee et al.,
2009). However, in crayfish (Procambarus clarkia) the same concentration of DomA has no effect in spike activity (Bierbower and Cooper, 2013).

References:
Bierbower SM, Cooper RL. The mechanistic action of carbon dioxide on a neural circuit and NMJ communication. J Exp Zool A Ecol Genet Physiol., 2013, 319: 340-54.
Binienda ZK, Beaudoin MA, Thorn BT, Ali SF. Analysis of electrical brain waves in neurotoxicology: γ-hydroxybutyrate. Curr Neuropharmacol., 2011, 9: 236-9.
Braak H., E. Braak, Neuropathological staging of Alzheimer-related changes, Acta Neuropathol., 1991, 82: 239–259.
Buckner R.L., A.Z. Snyder, B.J. Shannon, G. LaRossa, R. Sachs, A.F. Fotenos, Y.I. Sheline, W.E. Klunk, C.A. Mathis, J.C. Morris, M.A.Molecular, structural, and functional characterization of Alzheimer's disease: evidence for a relationship between default activity, amyloid, and memory. J. Neurosci., 2005, 25:7709–7717.
Greicius M.D., G. Srivastava, A.L. Reiss, V. Menon, Default-mode network activity distinguishes Alzheimer's disease from healthy aging: evidence from functional MRI. Proc. Natl. Acad. Sci. USA, 2004, 101: 4637–4642.
Hogberg HT, Sobanski T, Novellino A, Whelan M, Weiss DG, Bal-Price AK. Application of micro-electrode arrays (MEAs) as an emerging technology for developmental neurotoxicity: evaluation of domoic acid-induced effects in primary cultures of rat cortical neurons. Neurotoxicology, 2011, 32: 158-168.
Lee JY, Bhatt D, Bhatt D, Chung WY, Cooper RL. Furthering pharmacological and physiological assessment of the glutamatergic receptors at the Drosophila neuromuscular junction. Comp Biochem Physiol C Toxicol Pharmacol., 2009, 150(4): 546-57.
Mack CM, Lin BJ, Turner JD, Johnstone AF, Burgoon LD, Shafer TJ. Burst and principal components analyses of MEA data for 16 chemicals describe at least three effects classes. Neurotoxicology, 2014, 40: 75-85.
McConnell ER, McClain MA, Ross J, Lefew WR, Shafer TJ. Evaluation of multi-well microelectrode arrays for neurotoxicity screening using a chemical training set. Neurotoxicology, 2012, 33: 1048-1057.
Palop J.J., J. Chin, L. Mucke, A network dysfunction perspective on neurodegenerative diseases. Nature, 2006, 443: 768–773.
Palop JJ, Chin J, Roberson ED, Wang J, Thwin MT, Bien-Ly N, Yoo J, Ho KO, Yu GQ, Kreitzer A, et al. Aberrant excitatory neuronal activity and compensatory remodeling of inhibitory hippocampal circuits in mouse models of Alzheimer's disease. Neuron, 2007a, 55: 697-711.
Palop J.J, J. Chin, E.D. Roberson, J. Wang, M.T. Thwin, N. Bien-Ly, J. Yoo, K.O. Ho, G.Q. Yu, A. Kreitzer, et al., Aberrant excitatory neuronal activity and compensatory remodeling of inhibitory hippocampal circuits in mouse models of Alzheimer's disease. Neuron, 2007b, 55: 697–711.
Qiu S, Jebelli AK, Ashe JH, Currás-Collazo MC. Domoic acid induces a long-lasting enhancement of CA1 field responses and impairs tetanus-induced long-term potentiation in rat hippocampal slices. Toxicol Sci., 2009, 111: 140-150.
Scott R.S., D. Davies, H. Fraser. Scrapie in the central nervous system: neuroanatomical spread of infection and Sinc control of pathogenesis. J. Gen. Virol., 1992, 73: 1637–1644.
Seeley WW, Crawford RK, Zhou J, Miller BL, Greicius MD. Neurodegenerative diseases target large-scale human brain networks. Neuron, 2009, 62: 42-52.